Riboflavin biosynthesis in Vibrio atlanticus (strain LGP32) (Vibrio splendidus (strain Mel32))

Class: Cofactor biosynthesis

Sub-pathway: 2-hydroxy-3-oxobutyl phosphate from D-ribulose 5-phosphate
Step 1 of 1: 3,4-dihydroxy-2-butanone 4-phosphate synthase, gene ribB (VS_II1263), UniProt B7VT10, EC 4.1.99.12
  D-ribulose 5-phosphate = (2S)-2-hydroxy-3-oxobutyl phosphate + formate + H(+) [RHEA:18457]
  Cofactors: Mg(2+), Mn(2+)
  Evidence for the pathway: by sequence model
